TEF2 (SGD:S000000322)
Organism: Saccharomyces cerevisiae S288C
Type: Gene Ontology causal activity model
Gene products: TEF2

Activities:
1. translation elongation factor activity, enabled by TEF2 [PMID 10514524]
   occurs in: cytosol [PMID 26928762]
   part of: translational elongation [PMID 10514524]